A compound

## Properties
Formula: C9H14O
Exact mass: 138.1045
Mol weight: 138.21

Name of this compound: Isophorone
KEGG compound C14743
Also called: 1,1,3-Trimethyl-3-cyclohexene-5-one

## Cross-references
CAS: 78-59-1
PubChem: 17395741
ChEBI: 34800
KNApSAcK: C00030540
NIKKAJI: J1.954B
